MNXR119603: reaction in the MetaNetX namespace

Reaction: (3E)-nonen-2-one (MNXM100467) + H(+) (MNXM1) + pyruvate (MNXM23) = CO2 (MNXM13) + (S)-3-pentanylhexane-2,5-dione (MNXM148575)
Mass and charge balanced.
Compounds:
- (3E)-nonen-2-one (MNXM100467; chebi:133457), C9H16O, charge 0, SMILES CCCCC/C=C/C(C)=O
- H(+) (MNXM1; mnx:PROTON), H, charge 1, SMILES [H+]
- pyruvate (MNXM23; chebi:15361), C3H3O3, charge -1, SMILES CC(=O)C(=O)[O-]
- CO2 (MNXM13; chebi:16526), CO2, charge 0, SMILES O=C=O
- (S)-3-pentanylhexane-2,5-dione (MNXM148575; metacycM:CPD-16999), C11H20O2, charge 0, SMILES CCCCC[C@@H](CC(C)=O)C(C)=O
EC numbers: 2.2.1

The same reaction in each source database:
- MetaCyc RXN-15770: pyruvate + (E)-non-3-en-2-one + H+ = (S)-3-pentanylhexane-2,5-dione + CO2
- ModelSEED rxn47470: Pyruvate + H+ + (E)-non-3-en-2-one = CO2 + (S)-3-pentanylhexane-2,5-dione
